Candidate Homo sapiens genes, from OCR of the figure and alias matching: HK2, G6PD, MTHFD1, GAPDH, SHMT1, PHGDH, ACSS2, SHMT2, PC, MTHFD2L, MTHFD2, ACLY, FH, IDH2, IDH1, GLS

Caption: Glucose metabolism generates glycolytic intermediates that can supply subsidiary pathways including the hexosamine pathway, PPP, and one-carbon metabolism, all of which support cell growth. Mitochondrial TCA cycle intermediates such as oxaloacetate (OAA) and citrate are used to generate cytosolic aspartate and acetyl-CoA for nucleotide and lipid synthesis, respectively. Mitochondria also generate H2O2 and acetyl-CoA for redox signaling and acetylation, respectively. NADPH is used to drive anabolic reactions and to maintain antioxidant capacity. Cytosolic sources of NADPH include the oxidative PPP, IDH1, and enzymes from one-carbon metabolism including MTHFD1. Mitochondrial sources of NADPH include MTHFD2, MTHF2L, and IDH2. HK2, hexokinase 2; G6PDH, glucose-6-phosphate dehydrogenase; GAPDH, glyceraldehyde-3-phosphate dehydrogenase; LDH, lactate dehydrogenase; ACLY, ATP citrate lyase; GLS, glutaminase; SHMT, serine hydroxymethyltransferase; MTHFD2, methylenetetrahydrofolate dehydrogenase 2; MTHFD2L, MTHFD2-like; ACSS2, acyl-CoA synthetase short-chain family member 2; THF, tetrahydrofolate.
Paper: Fundamentals of cancer metabolism. Ralph J. DeBerardinis, et al. Sci Adv. 2016 May;2(5):e1600200. PMC4928883, F3
Pathway figure: Fundamentals of cancer metabolism
